MNXR174995: beta-glucan-transporting ATPase

Reaction: H(+) (MNXM1) [side 1] + ADP (MNXM40333) [side 1] + beta-cellobiose (MNXM726890) [side 2] + phosphate (MNXM9) [side 1] = ATP (MNXM3) [side 1] + beta-cellobiose (MNXM726890) [side 1] + H2O (WATER) [side 1]
Mass and charge balanced. Transport between compartments.
EC numbers: 3.6.3.42 (Transferred entry: 7.5.2.3)

The same reaction in each source database:
- ModelSEED rxn18691 (beta-glucan-transporting ATPase; 3.6.3.42-RXN.ce.metaexp.CELLOBIOSE_CELLOBIOSE; ATP phosphohydrolase (beta-glucan-exporting)): H2O [inside] + ATP [inside] + beta-Cellobiose [inside] = ADP [inside] + Phosphate [inside] + H+ [inside] + beta-Cellobiose [outside]
